Pathway: L-proline degradation into L-glutamate
Organism: Staphylococcus aureus (strain MW2)

Class: Amino-acid degradation

Sub-pathway: L-glutamate from L-proline
Step 2 of 2: 1-pyrroline-5-carboxylate dehydrogenase, gene rocA (MW2475), UniProt Q8NUR2, EC 1.2.1.88
  L-glutamate 5-semialdehyde + NAD(+) + H2O = L-glutamate + NADH + 2 H(+) [RHEA:30235]
  Evidence for the pathway: by sequence model
